Organism: Acidithiobacillus ferrooxidans (strain ATCC 23270 / DSM 14882 / CIP 104768 / NCIMB 8455) (Ferrobacillus ferrooxidans (strain ATCC 23270))

Member: 2-dehydro-3-deoxyphosphooctonate aldolase, gene kdsA (AFE_0848), UniProt B7J6R3, EC 2.5.1.55
  D-arabinose 5-phosphate + phosphoenolpyruvate + H2O = 3-deoxy-alpha-D-manno-2-octulosonate-8-phosphate + phosphate [RHEA:14053]
  Location: Cytoplasm
  Evidence for the pathway: by sequence model
Member: 3-deoxy-manno-octulosonate cytidylyltransferase, gene kdsB (AFE_0491), UniProt B7J514, EC 2.7.7.38
  3-deoxy-alpha-D-manno-oct-2-ulosonate + CTP = CMP-3-deoxy-beta-D-manno-octulosonate + diphosphate [RHEA:23448]
  Location: Cytoplasm
  Evidence for the pathway: by sequence model

Pathway: lipopolysaccharide biosynthesis (bacterial outer membrane biogenesis) in Acidithiobacillus ferrooxidans (strain ATCC 23270 / DSM 14882 / CIP 104768 / NCIMB 8455) (Ferrobacillus ferrooxidans (strain ATCC 23270)).
